CHAF1A+CHAF1B
Organism: Homo sapiens
Identifier: complex of Q13111_Q13112

Regulation collected from pathway and interaction resources:
1. Binding partners, no direction known: PCNA [SPIKE; PMID 19822659]

Intercellular roles and location: intracellular